NR6A1 (nuclear receptor subfamily 6, group A, member 1)
Signalling relations curated in SPIKE. Organism: Homo sapiens.

- Interacts with: GNB5 (IP) [PMID 16169070]; NCOR1 (IP) [PMID 16713569]